A KEGG ortholog group

Pathways:
* MAPK signaling pathway (map04010)

Functional classification:
* KEGG Orthology (KO) > Brite Hierarchies > Protein families: metabolism > Protein kinases
* Enzymes > 2. Transferases > 2.7  Transferring phosphorus-containing groups > 2.7.11  Protein-serine/threonine kinases > 2.7.11.25  mitogen-activated protein kinase kinase kinase
* Protein kinases > Serine/threonine kinases: STE group > STE11 family

The ortholog described above: mitogen-activated protein kinase kinase kinase 6
KEGG ortholog K04425
Symbol: MAP3K6, ASK2
EC: 2.7.11.25

Genes in model organisms:
* Homo sapiens (human): MAP3K6
* Mus musculus (house mouse): Map3k6
* Rattus norvegicus (rat): Map3k6

Cross-references:
* GO: 0004709

References:
* Wang XS et al. MAPKKK6, a novel mitogen-activated protein kinase kinase kinase, that associates with MAPKKK5. Biochem Biophys Res Commun 253:33-7 (1998) PMID:9875215
* Craig EA et al. MAP3Ks as central regulators of cell fate during development. Dev Dyn 237:3102-14 (2008) doi:10.1002/dvdy.21750
